Drug group: Tedizolid
KEGG drug group DG01442

## Class
- Antibacterial
- DG01789  Oxazolidinone antibiotic

## Members
- D09685  Tedizolid (USAN/INN)
- D09686  Tedizolid phosphate (JAN/USAN)  <JP/US>

## Comment
- ATC code: J01XX11
